L-methionine biosynthesis via de novo pathway in Thermotoga sp. (strain RQ2)

Class: Amino-acid biosynthesis

Sub-pathway: L-methionine from L-homocysteine (MetE route)
Step 1 of 1: 5-methyltetrahydropteroyltriglutamate--homocysteine methyltransferase, gene metE (TRQ2_1533), UniProt B1LC63, EC 2.1.1.14
  5-methyltetrahydropteroyltri-L-glutamate + L-homocysteine = tetrahydropteroyltri-L-glutamate + L-methionine [RHEA:21196]
  Cofactors: Zn(2+)
  Evidence for the pathway: by sequence model

Sub-pathway: O-acetyl-L-homoserine from L-homoserine
Step 1 of 1: Homoserine O-acetyltransferase, gene metAA (TRQ2_0046), UniProt B1LCF0, EC 2.3.1.31
  L-homoserine + acetyl-CoA = O-acetyl-L-homoserine + CoA [RHEA:13701]
  Location: Cytoplasm
  Function: Transfers an acetyl group from acetyl-CoA to L-homoserine, forming acetyl-L-homoserine.
  Evidence for the pathway: by sequence model
